Reactions of EC class 4.1.1 outside named pathways (BKMS-react)

- pyruvate decarboxylase (EC 4.1.1.1): a 2-oxo carboxylate = an aldehyde + CO2
   note: general reaction (see R00224); natural substrates
   ids: KEGG R00636; MetaCyc PYRUVATE-DECARBOXYLASE-RXN; BRENDA BR12746
- valine decarboxylase (EC 4.1.1.14); methionine decarboxylase (EC 4.1.1.57): L-valine = 2-methylpropanamine + CO2
   note: natural substrates
   ids: KEGG R01437; MetaCyc VALINE-DECARBOXYLASE-RXN; BRENDA BR274
- aminobenzoate decarboxylase (EC 4.1.1.24): 4(or 2)-aminobenzoate = aniline + CO2
   note: natural substrates
   ids: KEGG R01860; MetaCyc AMINOBENZOATE-DECARBOXYLASE-RXN; BRENDA BR285
- valine decarboxylase (EC 4.1.1.14); methionine decarboxylase (EC 4.1.1.57): L-methionine = 3-(methylsulfanyl)propanamine + CO2
   note: natural substrates
   ids: KEGG R00656; MetaCyc METHIONINE-DECARBOXYLASE-RXN; BRENDA BR317
- 6-methylsalicylate decarboxylase (EC 4.1.1.52); orsellinate decarboxylase (EC 4.1.1.58): orsellinate = orcinol + CO2
   note: natural substrates
   ids: KEGG R02831; MetaCyc ORSELLINATE-DECARBOXYLASE-RXN; BRENDA BR318
- 2,2-dialkylglycine decarboxylase (pyruvate) (EC 4.1.1.64): 2,2-dialkylglycine + pyruvate = dialkyl ketone + CO2 + L-alanine
   note: natural substrates, generic
   ids: KEGG R03854; MetaCyc 4.1.1.64-RXN; BRENDA BR325
- uracil-5-carboxylate decarboxylase (EC 4.1.1.66): uracil 5-carboxylate = uracil + CO2
   note: natural substrates
   ids: KEGG R00973; MetaCyc URACIL-5-CARBOXYLATE-DECARBOXYLASE-RXN; BRENDA BR327
- arylmalonate decarboxylase (EC 4.1.1.76): 2-aryl-2-methylmalonate = 2-arylpropanoate + CO2
   note: natural substrates, generic
   ids: KEGG R05173; MetaCyc 4.1.1.76-RXN; BRENDA BR337,BS398638
- tartrate decarboxylase (EC 4.1.1.73): (R,R)-tartrate = D-glycerate + CO2
   note: natural substrates
   ids: KEGG R01751; MetaCyc TARTRATE-DECARBOXYLASE-RXN; BRENDA BR48317
- benzoylformate decarboxylase (EC 4.1.1.7): 4-hydroxy-3-hexanone = 2 propanal
   note: natural substrates
   ids: KEGG R00038; MetaCyc PROPIOIN-SYNTHASE-RXN; BRENDA BR48321
- D-dopachrome decarboxylase (EC 4.1.1.84): D-dopachrome = 5,6-dihydroxyindole + CO2
   note: natural substrates
   ids: KEGG R07313; MetaCyc 4.1.1.84-RXN; BRENDA BR48475
- biotin-independent malonate decarboxylase (EC 4.1.1.88): malonate + H+ + Na+[side 1] = acetate + CO2 + Na+[side 2]
   note: natural substrates
   ids: MetaCyc RXN-9774; BRENDA BR48971
- indole-3-carboxylate decarboxylase (EC 4.1.1.92): indole-3-carboxylate = indole + CO2
   note: natural substrates
   ids: MetaCyc RXN-12341; BRENDA BR49720
- pyrrole-2-carboxylate decarboxylase (EC 4.1.1.93): pyrrole-2-carboxylate = pyrrole + CO2
   note: natural substrates
   ids: MetaCyc RXN-12388; BRENDA BR49721
- pyrrole-2-carboxylate decarboxylase (EC 4.1.1.93): pyrrole-2-carboxylate + H2O = pyrrole + HCO3-
   note: natural substrates
   ids: MetaCyc RXN-12342; BRENDA BR49722
- ethylmalonyl-CoA decarboxylase (EC 4.1.1.94): (S)-ethylmalonyl-CoA = butanoyl-CoA + CO2
   note: natural substrates
   ids: MetaCyc RXN-13029; SABIO-RK 15694; BRENDA BR50065
- phenacrylate decarboxylase (EC 4.1.1.102): trans-cinnamate = styrene + CO2
   note: natural substrates
   ids: MetaCyc RXN-803; BRENDA BR51533
- phenacrylate decarboxylase (EC 4.1.1.102): ferulate = 4-vinylguaiacol + CO2
   note: natural substrates
   ids: MetaCyc RXN-801; SABIO-RK 12042; BRENDA BR51534
- 5-oxopent-3-ene-1,2,5-tricarboxylate decarboxylase (EC 4.1.1.68): (3E,5R)-5-carboxy-2-oxohept-3-enedioate = (2Z,4Z)-2-hydroxyhepta-2,4-dienedioate + CO2
   note: natural substrates
   ids: MetaCyc CARBOXY-OXOHEPT-ENEDIOATE-DECARBOXY-RXN; BRENDA BR51729
- 5-oxopent-3-ene-1,2,5-tricarboxylate decarboxylase (EC 4.1.1.68): (2Z,4Z)-2-hydroxyhepta-2,4-dienedioate = (4Z)-2-oxohept-4-enedioate
   note: natural substrates
   ids: MetaCyc RXN1K-87; BRENDA BR51730
-  fatty acid photodecarboxylase (EC 4.1.1.106): a long-chain fatty acid + hnu = a long-chain alkane + CO2
   note: natural substrates, generic
   ids: MetaCyc RXN-19209; BRENDA BR52266
- 3,4-dihydroxyphenylacetaldehyde synthase (EC 4.1.1.107); 4-hydroxyphenylacetaldehyde synthase (EC 4.1.1.108): L-dopa + O2 + H2O = 3,4-dihydroxyphenylacetaldehyde + CO2 + NH3 + H2O2
   note: natural substrates
   ids: MetaCyc RXN-19275; BRENDA BR52267
- 4-hydroxyphenylacetaldehyde synthase (EC 4.1.1.108): L-tyrosine + O2 + H2O = (4-hydroxyphenyl)acetaldehyde + CO2 + NH3 + H2O2
   note: natural substrates
   ids: MetaCyc RXN-19274; BRENDA BR52268
- D-ornithine/D-lysine decarboxylase (EC 4.1.1.116): D-ornithine = putrescine + CO2
   note: natural substrates
   ids: MetaCyc RXN-20175; BRENDA BR52449
- D-ornithine/D-lysine decarboxylase (EC 4.1.1.116): D-lysine = cadaverine + CO2
   note: natural substrates
   ids: MetaCyc RXN-20176; BRENDA BR52450
- indoleacetate decarboxylase (EC 4.1.1.115): (1H-indol-3-yl)acetate = skatole + CO2
   note: natural substrates
   ids: MetaCyc RXN-20090; BRENDA BR52700
- isophthalyl-CoA decarboxylas (EC 4.1.1.118): isophthalyl-CoA = benzoyl-CoA + CO2
   note: natural substrates
   ids: MetaCyc RXN-20752; BRENDA BR52947
- phenylacetate decarboxylase (EC 4.1.1.119): phenylacetate = toluene + CO2
   note: natural substrates
   ids: MetaCyc RXN-20391; BRENDA BR53005
- aspartate 4-decarboxylase (EC 4.1.1.12): Aminomalonate = Gly + CO2
   note: natural substrates
   ids: MetaCyc RXN-19770; BRENDA BS1309
- aminobenzoate decarboxylase (EC 4.1.1.24): 2-Aminobenzoate = Aniline + CO2
   note: natural substrates
   ids: KEGG R00990; MetaCyc RXN-7927; BRENDA BS1363
- 2,2-dialkylglycine decarboxylase (pyruvate) (EC 4.1.1.64): 2-Aminoisobutanoate + pyruvate = L-Ala + acetone + CO2
   note: natural substrates
   ids: MetaCyc RXN-22998; SABIO-RK 12937; BRENDA BS1553
- phosphoenolpyruvate carboxykinase (diphosphate) (EC 4.1.1.38): phosphoenolpyruvate + phosphate = pyruvate + diphosphate
   note: natural substrates
   ids: MetaCyc RXN-17394; BRENDA BS18491
- 4-hydroxyphenylacetate decarboxylase (EC 4.1.1.83): (3,4-dihydroxyphenyl)acetate + H+ = 4-methylcatechol + CO2
   note: natural substrates
   ids: MetaCyc RXN-20409; SABIO-RK 12325; BRENDA BS375437
- biotin-independent malonate decarboxylase (EC 4.1.1.88): malonate + H+ = acetate + CO2
   note: natural substrates, multi-step reaction
   ids: MetaCyc RXN-19735; BRENDA BS397718
- Hydroxyglutamate decarboxylase (EC 4.1.1.16): 3-hydroxy-L-glutamate = 4-amino-3-hydroxybutanoate + CO2
   note: natural substrates
   ids: KEGG R04135; BRENDA BR276
- carnitine decarboxylase (EC 4.1.1.42): Carnitine + H+ = 2-methylcholine + CO2
   note: natural substrates
   ids: KEGG R02398; MetaCyc CARNITINE-DECARBOXYLASE-RXN; BRENDA BR302
- aspartate 4-decarboxylase (EC 4.1.1.12): beta-chloro-L-Ala + H2O = pyruvate + Cl- + NH4+
   note: unclear reaction; natural substrates
   ids: KEGG R01032; SABIO-RK 1320; BRENDA BS1311
-  (EC 4.1.1): 5,6-Dihydroxyindole + CO2 <=> 2-Carboxy-2,3-dihydro-5,6-dihydroxyindole
   note: natural substrates
   ids: KEGG R04885
-  (EC 4.1.1): 4-Hydroxy-L-threonine <=> 3-Aminopropane-1,2-diol + CO2
   note: natural substrates
   ids: KEGG R05087
-  (EC 4.1.1): Bis(4'-chlorophenyl)methane + CO2 <=> Bis(4'-chlorophenyl)acetate
   note: natural substrates
   ids: KEGG R05376
- peptidyl-glutamate 4-carboxylase (EC 4.1.1.90): 2,3-Epoxymenaquinone + Gla protein + H2O <=> Menaquinol + Gla protein precursor + CO2 + Oxygen
   note: natural substrates, protein
   ids: 
-  (EC 4.1.1): Tabtoxin biosynthesis intermediate 3 <=> Tabtoxin biosynthesis intermediate 4 + CO2
   note: natural substrates
   ids: 
- Hydroxyglutamate decarboxylase (EC 4.1.1.16): (3R)-3-hydroxy-L-glutamate + H+ = 4-amino-3-hydroxybutanoate + CO2
   note: natural substrates
   ids: MetaCyc HYDROXYGLUTAMATE-DECARBOXYLASE-RXN
-  (EC 4.1.1): 15-demethoxyaclacinomycin T + H+ + dioxygen + reduced two electron carrier = 10-decarboxymethylaclacinomycin T + CO2 + H2O + oxidized electron carrier
   note: natural substrates, generic
   ids: MetaCyc RXN-14862
-  (EC 4.1.1): 15-demethoxy-aclacinomycin A + H+ + dioxygen + reduced two electron carrier = 10-decarboxymethyl, 10-hydroxyaclacinomycin A + CO2 + H2O + oxidized electron carrier
   note: natural substrates, generic
   ids: MetaCyc RXN-14864
-  (EC 4.1.1): 15-demethoxy-epsilon-rhodomycinone + H+ = 15-decarboxymethyl-epsilon-rhodomycinone + CO2
   note: natural substrates
   ids: MetaCyc RXN-14866
-  (EC 4.1.1): 3,6,8-trimethyl-2-oxo-4-hydroxy-4-carboxy-5-ureidoimidazoline + H+ = 3,6,8-trimethylallantoin + CO2
   note: natural substrates
   ids: MetaCyc RXN-15457
- stipitatonate decarboxylase (EC 4.1.1.60): puberulonate + H2O = puberulate + CO2 + H+
   note: natural substrates
   ids: MetaCyc RXN-16832
-  (EC 4.1.1.M3): 1'-carboxy-chondrochloren A + FAD + H+ = chondrochloren A + CO2 + FADH2
   note: natural substrates
   ids: MetaCyc RXN-17063
-  (EC 4.1.1.M3): 1'-carboxy-chondrochloren B + FAD + H+ = chondrochloren B + CO2 + FADH2
   note: natural substrates
   ids: MetaCyc RXN-17064
-  (EC 4.1.1.M4): C32-carboxyphthiodiolenone + H+ = C31-phthiodiolenone A + CO2
   note: natural substrates
   ids: MetaCyc RXN-17268
-  (EC 4.1.1.M4): carboxyphthiodiolenone + H+ = phthiodiolenone A + CO2
   note: natural substrates
   ids: MetaCyc RXN-17269
-  (EC 4.1.1.M4): phenolcarboxyphthiodiolenone + H+ = phenolphthiodiolenone A + CO2
   note: natural substrates
   ids: MetaCyc RXN-17270
-  (EC 4.1.1.M8): 2-hydroxy-3-carboxy-6-oxo-hepta-2,4-dienoate + H+ = (2Z,4E)-2-hydroxy-6-oxohepta-2,4-dienoate + CO2
   note: natural substrates
   ids: MetaCyc RXN-18112
-  (EC 4.1.1.M8): 2-hydroxy-3-carboxy-6-methoxy-hexa-2,4-dienoate + H+ = 2-hydroxy-6-methoxy-hexa-2,4-dienoate + CO2
   note: natural substrates
   ids: MetaCyc RXN-18113
- cis-3-alkyl-4-alkyloxetan-2-one decarboxylase (EC 4.1.1.114): 3-dodecyl-4-tridecyloxetan-2-one = (13Z)-heptacos-13-ene + CO2
   note: natural substrates
   ids: MetaCyc RXN-18554
- cis-3-alkyl-4-alkyloxetan-2-one decarboxylase (EC 4.1.1.114): 3-decyl-4-undecyloxetan-2-one = (11Z)-tricos-11-ene + CO2
   note: natural substrates
   ids: MetaCyc RXN-18575
- cis-3-alkyl-4-alkyloxetan-2-one decarboxylase (EC 4.1.1.114): 4-nonyl-3-octyl-oxetan-2-one = (9Z)-nonadec-9-ene + CO2
   note: natural substrates
   ids: MetaCyc RXN-18576
- cis-3-alkyl-4-alkyloxetan-2-one decarboxylase (EC 4.1.1.114): 3-hexyl-4-septyloxetan-2-one = (7Z)-pentadec-7-ene + CO2
   note: natural substrates
   ids: MetaCyc RXN-18577
-  fatty acid photodecarboxylase (EC 4.1.1.106): stearate + hnu + H+ = heptadecane + CO2
   note: natural substrates, generic
   ids: MetaCyc RXN-19210
-  fatty acid photodecarboxylase (EC 4.1.1.106): palmitate + hnu + H+ = pentadecane + CO2
   note: natural substrates, generic
   ids: MetaCyc RXN-19211
-  (EC 4.1.1): 5-hydroxypicolinate + dioxygen + NADH + H+ = 2,5-dihydroxypyridine + CO2 + NAD+ + H2O
   note: natural substrates
   ids: MetaCyc RXN-20893
-  (EC 4.1.1.M24): 6-carboxy-2-demethylmenaquinol + H+ = 2-demethylmenaquinol + CO2
   note: natural substrates
   ids: MetaCyc RXN-22601
- peptidyl-glutamate 4-carboxylase (EC 4.1.1.90): L-glutamate + CO2 + O2 + vitamin K hydroquinone = gamma-carboxy L-glutamate + vitamin K epoxide + H2O
   note: natural substrates
   ids: BRENDA BS402727
- benzoylformate decarboxylase (EC 4.1.1.7): 3-ethoxy-4-hydroxybenzoylformate = ethyl vanillin + CO2
   note: natural substrates
   ids: BRENDA BS427301
- 3-dehydro-4-phosphotetronate decarboxylase (EC 4.1.1.104): 3-oxo-tetronate 4-phosphate = dihydroxyacetone phosphate + CO2
   note: natural substrates
   ids: BRENDA BS440108
- 2-[(L-alanin-3-ylcarbamoyl)methyl]-2-hydroxybutanedioate decarboxylase (EC 4.1.1.117): citryl-L-2,3-diaminopropionic acid = citryl-diaminoethane + CO2
   note: natural substrates
   ids: BRENDA BS446035
- aromatic-L-amino-acid decarboxylase (EC 4.1.1.28): m-tyrosine = m-tyramine + CO2
   note: natural substrates
   ids: BRENDA BS407269
- peptidyl-glutamate 4-carboxylase (EC 4.1.1.90): peptidyl-L-glutamate + CO2 + O2 + phylloquinone = peptidyl-4-carboxy L-glutamate + 2,3-epoxyphylloquinone + H2O
   note: natural substrates, generic
   ids: BRENDA BS402835
- L-glutamyl-[BtrI acyl-carrier protein] decarboxylase (EC 4.1.1.95): L-glutamyl-[BtrI acyl-carrier protein] = 4-amino butanoyl-[BtrI acyl-carrier protein] + CO2
   note: natural substrates, protein
   ids: BRENDA BR50200
- prephenate decarboxylase (EC 4.1.1.100): prephenate = 3-[(4S)-4-hydroxycyclohexa-1,5-dien-1-yl]-2-oxopropanoate + CO2
   note: natural substrates
   ids: BRENDA BS429378
-  fatty acid photodecarboxylase (EC 4.1.1.106): a long-chain fatty acid + hv = a long-chain alkane + CO2
   note: natural substrates, generic
   ids: BRENDA BS442248
- uroporphyrinogen decarboxylase (EC 4.1.1.37): more = more
   note: natural substrates, generic
   ids: BRENDA BS1440
- UDP-N-acetylglucosaminuronate decarboxylase (EC 4.1.1.B4): UDP-N-acetylglucosaminuronic acid = UDP-N-acetylxylosamine + CO2
   note: natural substrates
   ids: BRENDA BR49723
- arylmalonate decarboxylase (EC 4.1.1.76): alpha-aryl-alpha-methylmalonate = alpha-arylpropionate + CO2
   note: natural substrates, generic
   ids: BRENDA BS398723
- phosphopantothenoylcysteine decarboxylase (EC 4.1.1.36): D-pantothenoylcysteine = pantotheine + CO2
   note: natural substrates
   ids: BRENDA BS370703
- phosphomevalonate decarboxylase (EC 4.1.1.99): ATP + mevalonate 5-phosphate = ADP + phosphate + isopentenyl phosphate + CO2
   note: natural substrates
   ids: BRENDA BS427391
- phosphoenolpyruvate carboxykinase (ATP) (EC 4.1.1.49): ATP + phosphoenolpyruvate + CO2 = ADP + oxaloacetate
   note: natural substrates
   ids: BRENDA BS427393
- threonine-phosphate decarboxylase (EC 4.1.1.81): L-serine O-3-phosphate = ethanolamine-phosphate + CO2
   note: natural substrates
   ids: BRENDA BS444353